Rpl17-ps4: innate immunity interactions
Curated in InnateDB. Organism: Mus musculus.

Stat4 interacts with Rpl17-ps4 (transcriptional regulation; Rpl17-ps4 dna). chromatin immunoprecipitation array, CD4-positive helper T cell, PMID 19710469